Bcap29 (MGI:MGI:101917)
GO-CAM causal activity model. Organism: Mus musculus.

Annotated activities:
- Bcap29 acts causally upstream of or within endoplasmic reticulum to Golgi vesicle-mediated transport (primary input H2-D1) [genetic interaction: PMID 15187134]
- Bcap29 acts causally upstream of or within obsolete protein localization to endoplasmic reticulum exit site (primary input H2-D1) [genetic interaction: PMID 15187134]